The different estrogen signaling pathways
Mechanisms of estradiol in fear circuitry: implications for sex differences in psychopathology. K K Cover, et al. Transl Psychiatry. 2014 Aug;4(8):e422. PMC4150242, Figure 5

Schematic illustration of the different estrogen signaling pathways. Genomic ER pathway (1): estradiol mediates gene transcription by activating E2 receptors (ERs) located in the cytoplasm and nucleus, which bind to the estrogen-response element of gene promoters and induce gene transcription (hours to days). Membrane-bound ER pathway (2): membrane ERs activate intracellular cascades and neighboring GPCRs (such as metabotropic glutamate receptors), promoting CREB-modulated protein transcription. GPER pathway (3): localized in either the cell membrane or cytoplasm, E2-activated GPER initiates intracellular protein signaling resulting in CREB activation and gene transcription. Both membrane-bound ER and GPER pathways exert effects within seconds or minutes of activation. CREB, cAMP response element-binding protein; GPCR, G protein-coupled receptor; GPER, G protein-coupled estrogen receptor.

Candidate Homo sapiens genes, from OCR of the figure and alias matching: PIK3R6, NMUR1, PIK3R5, CREB5, PIK3R4, ATF1, CREB1, CREB3L3, GPER1, CREM, CREB3L2, CREB3, ATF2, PIK3R3, CREB3L1, PIK3CD, PIK3CG, CREB3L4, PIK3CA, PIK3CB
